A human gene variant entry

Variations:
mutations; OmimVar: 609479

Networks:
MAPK signaling (nt06526)

Diseases:
Split-hand/foot malformation (H00471)

The variant described above: MAP3K20 mutation
KEGG variant 51776v1, Homo sapiens
Type: Loss of function
Gene: MAP3K20  mitogen-activated protein kinase kinase kinase 20 isoform 1

References:
Spielmann M et al. Exome sequencing and CRISPR/Cas genome editing identify mutations of ZAK as a cause of limb defects in humans and mice. Genome Res 26:183-91 (2016) doi:10.1101/gr.199430.115
